A KEGG ortholog group

[Pathways]
- Quorum sensing (map02024)

[Functional classification]
- KEGG Orthology (KO) > Brite Hierarchies > Protein families: signaling and cellular processes > Secretion system
- Secretion system > Type IV secretion system > Trb secretion system protein

The ortholog described above: type IV secretion system protein TrbI
KEGG ortholog K20533
Symbol: trbI

[Cross-references]
- COG: COG2948
- TC: 3.A.7.4

[References]
- Alt-Morbe J et al. The conjugal transfer system of Agrobacterium tumefaciens octopine-type Ti plasmids is closely related to the transfer system of an IncP plasmid and distantly related to Ti plasmid vir genes. J Bacteriol 178:4248-57 (1996) PMID:8763954
- Torres Tejerizo G et al. Rhizobial plasmid pLPU83a is able to switch between different transfer machineries depending on its genomic background. FEMS Microbiol Ecol 88:565-78 (2014) doi:10.1111/1574-6941.12325
